Automatic matches of the figure's words to Homo sapiens gene names (unchecked): FZD4, NMUR1, LPAR3, LGR6, MRGPRX3, MRGPRX4, GPR151, OXER1, GPRC6A, MRGPRX1, VN1R17P, GPR166P, GRM1, GRM2, GRM3, GRM4, GRM5, GRM6, GRM7, GRM8, CASR, GABBR1, GABBR2, GPR156, GPR158, GPR179, GPRC5A, GPRC5B, GPRC5C, GPRC5D, ITGA1, ITGA10, ITGA11, ITGA2, ITGA2B, ITGA3, ITGA4, ITGA5, ITGA6, ITGA7, ITGA8, ITGA9, ITGAD, ITGAE, ITGAL, ITGAM, ITGAV, ITGAX, ITGB1, ITGB2, ITGB3, ITGB4, ITGB5, ITGB6, ITGB7, ITGB8, ITGBL1, BAD, NFKB1, MTOR, E2F1, E2F2, E2F3, E2F4, E2F5, E2F6, E2F7, E2F8, MEF2A, MYEF2, MEF2C, MEF2D, MEF2B, FOS

Caption: Summary of the functions of the ERK1/2signaling pathway. Cytokines regulate cellular processes via the ERK1/2signaling pathway. Extracellular stimulation leads to phosphorylation of ERK1/2, which affects various cellular activities by mediating activation of transcription factors.
Paper: Role of the Extracellular Signal-Regulated Kinase 1/2 Signaling Pathway in Ischemia-Reperfusion Injury. Tingting Kong, et al. Front Physiol. 2019;10:1038. PMC6702336, F2
Pathway figure: Summary of the functions of the ERK1/2signaling pathway
